beta-D-Man-(1->4)-beta-D-Glc-(1->3)-alpha-D-GalNAc-PP-Und (cpd47307) in ModelSEED biochemistry

formula C75H123NO22P2, charge -2, mass 1452.738; SMILES CC(=O)N[C@H]1[C@@H](OP(=O)([O-])OP(=O)([O-])OC/C=C(/C)CC/C=C(/C)CC/C=C(/C)CC/C=C(/C)CC/C=C(/C)CC/C=C(/C)CC/C=C(/C)CC/C=C(/C)CC/C=C(\C)CC/C=C(\C)CCC=C(C)C)O[C@H](CO)[C@H](O)[C@@H]1O[C@@H]1O[C@H](CO)[C@@H](O[C@@H]2O[C@H](CO)[C@@H](O)[C@H](O)[C@@H]2O)[C@H](O)[C@H]1O; InChIKey PGOLTABEHJUOKW-BHNODJTNSA-L

Synonyms: beta-D-mannopyranosyl-(1->4)-beta-beta-D-glucopyranosyl-(1->3)-N-acetyl-alpha-D-galactosaminyl-diphospho-ditrans,octacis-undecaprenol

MetaCyc CPD-23924

Formed in:
- GDP-mannose + beta-D-Glc-(1->3)-alpha-D-GalNAc-PP-Und <=> GDP + H+ + beta-D-Man-(1->4)-beta-D-Glc-(1->3)-alpha-D-GalNAc-PP-Und (rxn60534)
Consumed in:
- UDP-GalNAc + beta-D-Man-(1->4)-beta-D-Glc-(1->3)-alpha-D-GalNAc-PP-Und <=> UDP + H+ + alpha-D-GalNAc-(1->3)-beta-D-Man-(1->4)-beta-D-Glc-(1->3)-alpha-D-GalNAc-PP-Und (rxn58162)